Organism: Methylorubrum extorquens (strain PA1) (Methylobacterium extorquens)

Sub-pathway: isopentenyl diphosphate from 1-deoxy-D-xylulose 5-phosphate
Step 3 of 6: 4-diphosphocytidyl-2-C-methyl-D-erythritol kinase, gene ispE (Mext_3109), UniProt A9VX42, EC 2.7.1.148
  4-CDP-2-C-methyl-D-erythritol + ATP = 4-CDP-2-C-methyl-D-erythritol 2-phosphate + ADP + H(+) [RHEA:18437]
  Function: Catalyzes the phosphorylation of the position 2 hydroxy group of 4-diphosphocytidyl-2C-methyl-D-erythritol.
  Evidence for the pathway: by sequence model

Pathway: isopentenyl diphosphate biosynthesis via DXP pathway (isoprenoid biosynthesis) in Methylorubrum extorquens (strain PA1) (Methylobacterium extorquens).
